Epidermal growth factor receptor pathway
Role of erlotinib in the management of pancreatic cancer. Naureen Starling, et al. Ther Clin Risk Manag. 2006 Dec;2(4):435-445. PMC1936363, F1

The epidermal growth factor receptor pathway. Signaling through the epidermal growth factor receptor initiates a cascade intracellular cell signaling events which result in proliferation, angiogenesis and cell survival.Abbreviations: BAD, pro-apoptotic protein of the bcl-2 family; ERK: extracellular signal regulated kinase; GSK: glycogen synthase kinase; Mabs, monoclonal antibodies; MEK: mitogen-activated protein kinase; mTOR, mammalian target of rapamycin; NF-kB, nuclear factor-kappa B; PDK: 3-phosphoinositide dependent kinase; PI3K, phopsphatidylinositol-3-kinase; PIP3: phosphatiyidylinositol (3,4,5)-triphosphate; PTEN, phosphatase and tensin homolog detected on chromosome 10; Ras/Raf: Serine/threonine kinase family;TKIs, tyrosine kinase inhibitors.

Text mining of the figure suggests these Homo sapiens genes: PTEN, PDK1, PDK2, GSK3B, MTOR, BAD, CCND1
